Pathway figure: Pathways for the biosynthesis and recycling of Beta-alanine
Paper: The metabolism of histamine in the Drosophila optic lobe involves an ommatidial pathway: β-alanine recycles through the retina. Janusz Borycz, et al. J Exp Biol. 2012 Apr 15;215(8):1399-1411. PMC3309881, F1

Caption: Pathways for the biosynthesis and recycling of β-alanine. (A) After its release from the photoreceptor terminal, where it acts on the dendrites of large monopolar cells (LMC), histamine (HA) is recycled by a glial shuttle pathway in the lamina that requires β-alanine (β-A) in the epithelial glia (EG) for the biosynthesis of β-alanyl-histamine (carcinine, CA) under the influence of Ebony, and that releases β-alanine along with histamine in the photoreceptor terminal (R1–R6) under the action of Tan. (B) In insects, β-alanine is synthesized from aspartate or uracil by two main pathways, regulated either from aspartate by aspartate decarboxylase (black), or from uracil (C) in succession by dihydropyrimidine dehydrogenase [Pyd1, encoded by su(r)1], dihydropyrimidine amidohydrolase (dihydropyrimidase, Pyd2) and β-ureidopropionase (β-alanine synthase, Pyd3). Synonyms for the corresponding Drosophila genes involved in the synthesis of β-alanine from uracil are indicated. Mutant black1 (b1) lacks the first pathway, mutant su(r)1rC lacks the second pathway and double mutant su(r)1rC; b1 lacks both pathways (B).
